Reaction: lincomycin B [side 1] + H(+) [side 2] + ADP [side 2] + phosphate [side 2] = lincomycin B [side 2] + ATP [side 2] + H2O [side 2]
Mass and charge balanced. Transport between compartments.

The same reaction in each source database:
- ModelSEED: H2O [inside] + ATP [inside] + lincomycin B [inside] = ADP [inside] + Phosphate [inside] + H+ [inside] + lincomycin B [outside]

Names: xenobiotic-transporting ATPase; 3.6.3.44-RXN.ce.metaexp.CPD-13899_CPD-13899; ATP phosphohydrolase (steroid-exporting); ATP phosphohydrolase (xenobiotic-exporting); MDR protein; P-glycoprotein; PDR protein; multidrug-resistance protein; pleiotropic-drug-resistance protein; steroid-transporting ATPase
EC numbers: 3.6.3.44 (Transferred entry: 7.6.2.2)
Source identifiers: ModelSEED rxn18780
MetaNetX MNXR175083
